MNXR196771: glucuronosyltransferase

Reaction: UDP (MNXM1102128) + H(+) (MNXM1) + glucosyl-(heptosyl)3-glucosyluronate-Kdo2-lipid A-phosphate (MNXM729122) = UDP-alpha-D-glucuronate (MNXM1104890) + glucosyl-(heptosyl)3-Kdo2-lipid A-phosphate (E. coli) (MNXM1372560)
Mass and charge balanced.
Compounds:
- UDP (MNXM1102128; chebi:58223), C9H11N2O12P2, charge -3, SMILES O=C1C=CN([C@@H]2O[C@H](COP(=O)([O-])OP(=O)([O-])[O-])[C@@H](O)[C@H]2O)C(=O)N1
- H(+) (MNXM1; mnx:PROTON), H, charge 1, SMILES [H+]
- glucosyl-(heptosyl)3-glucosyluronate-Kdo2-lipid A-phosphate (MNXM729122; metacycM:CPD-15237), C143H248N2O71P3, charge -9, SMILES CCCCCCCCCCCCCC(=O)O[C@H](CCCCCCCCCCC)CC(=O)O[C@@H]1[C@@H](NC(=O)C[C@@H](CCCCCCCCCCC)OC(=O)CCCCCCCCCCC)[C@H](OC[C@H]2O[C@H](OP(=O)([O-])[O-])[C@H](NC(=O)C[C@H](O)CCCCCCCCCCC)[C@@H](OC(=O)C[C@H](O)CCCCCCCCCCC)[C@@H]2O)O[C@H](CO[C@]2(C(=O)[O-])C[C@@H](O[C@]3(C(=O)[O-])C[C@@H](O)[C@@H](O)[C@@H]([C@H](O)CO)O3)[C@@H](O[C@H]3O[C@H]([C@@H](O)CO)[C@@H](OP(=O)([O-])[O-])[C@H](O[C@@H]4O[C@H]([C@H](O)CO[C@H]5O[C@H]([C@@H](O)CO[C@H]6O[C@H](C(=O)[O-])[C@@H](O)[C@H](O)[C@H]6O)[C@@H](O)[C@H](O)[C@@H]5O)[C@@H](O)[C@H](O[C@H]5O[C@H](CO)[C@@H](O)[C@H](O)[C@H]5O)[C@@H]4O)[C@@H]3O)[C@@H]([C@H](O)CO)O2)[C@H]1OP(=O)([O-])[O-]
- UDP-alpha-D-glucuronate (MNXM1104890; chebi:58052), C15H19N2O18P2, charge -3, SMILES O=C1C=CN([C@@H]2O[C@H](COP(=O)([O-])OP(=O)([O-])O[C@H]3O[C@H](C(=O)[O-])[C@@H](O)[C@H](O)[C@H]3O)[C@@H](O)[C@H]2O)C(=O)N1
- glucosyl-(heptosyl)3-Kdo2-lipid A-phosphate (E. coli) (MNXM1372560; metacycM:CPD0-934), C137H241N2O65P3, charge -8, SMILES CCCCCCCCCCCCCC(=O)O[C@H](CCCCCCCCCCC)CC(=O)O[C@@H]1[C@@H](NC(=O)C[C@@H](CCCCCCCCCCC)OC(=O)CCCCCCCCCCC)[C@H](OC[C@H]2O[C@H](OP(=O)([O-])[O-])[C@H](NC(=O)C[C@H](O)CCCCCCCCCCC)[C@@H](OC(=O)C[C@H](O)CCCCCCCCCCC)[C@@H]2O)O[C@H](CO[C@]2(C(=O)[O-])C[C@@H](O[C@]3(C(=O)[O-])C[C@@H](O)[C@@H](O)[C@@H]([C@H](O)CO)O3)[C@@H](O[C@H]3O[C@H]([C@@H](O)CO)[C@@H](OP(=O)([O-])[O-])[C@H](O[C@H]4O[C@H]([C@H](O)CO[C@H]5O[C@H]([C@@H](O)CO)[C@@H](O)[C@H](O)[C@@H]5O)[C@@H](O)[C@H](O[C@H]5O[C@H](CO)[C@@H](O)[C@H](O)[C@H]5O)[C@@H]4O)[C@@H]3O)[C@@H]([C@H](O)CO)O2)[C@H]1OP(=O)([O-])[O-]
EC numbers: 2.4.1.17 (glucuronosyltransferase)

The same reaction in each source database:
- MetaCyc RXN-14361: UDP-alpha-D-glucuronate + glucosyl-(heptosyl)3-Kdo2-lipid A-phosphate (E. coli) => glucosyl-(heptosyl)3-glucosyluronate-Kdo2-lipid A-phosphate + UDP + H+
